Cd209e (MGI:MGI:2157948)
Organism: Mus musculus
Type: Gene Ontology causal activity model

Annotated activities:
- Cd209e has D-mannose binding [PMID 16682406]
- Cd209e has carbohydrate binding [PMID 11581173]
Other statements:
- Cd209e (located in membrane) [PMID 11581173]